Pathway for Death receptor signalling at 24 h post-M
Whole-transcriptome, high-throughput RNA sequence analysis of the bovine macrophage response to Mycobacterium bovis infection in vitro. Nicolas C Nalpas, et al. BMC Genomics. 2013;14:230-230. PMC3640917, F4

Pathway for Death receptor signalling at 24 h post-M. bovis infection. Genes associated with Death receptor signalling canonical pathway that show differential expression are highlighted in colour. Colour intensity indicates the degree of upregulation (red) or downregulation (green) relative to the control MDM samples. Grey shading indicates genes that were not significantly differentially expressed; white shading represents genes in the pathway which did not pass the filtering for differential expression analysis.

Possible Homo sapiens genes, matched automatically to the figure's text: FADD, TRAF2, TBK1, TRADD, BID, DIABLO
